MNXR116754: RXN-11167.c

Reaction: 2-demethylmenaquinone-10 + a reduced two electron carrier = 2-demethylmenaquinol-10 + Acceptor
Not balanced or not checked.
Compounds:
- 2-demethylmenaquinone-10 (MNXM17199; metacycM:CPD-9968), C60H86O2, charge 0, SMILES CC(C)=CCC/C(C)=C/CC/C(C)=C/CC/C(C)=C/CC/C(C)=C/CC/C(C)=C/CC/C(C)=C/CC/C(C)=C/CC/C(C)=C/CC/C(C)=C/CC1=CC(=O)C2=C(C=CC=C2)C1=O
- a reduced two electron carrier (MNXM36; metacycM:Donor-H2), H4*, charge 0, SMILES [H][*]([H])([H])[H]
- 2-demethylmenaquinol-10 (MNXM8523; chebi:84546), C60H88O2, charge 0, SMILES CC(C)=CCC/C(C)=C/CC/C(C)=C/CC/C(C)=C/CC/C(C)=C/CC/C(C)=C/CC/C(C)=C/CC/C(C)=C/CC/C(C)=C/CC/C(C)=C/CC1=CC(O)=C2C=CC=CC2=C1O
- Acceptor (MNXM8975; keggC:C00028)

The same reaction in each source database:
- MetaCyc RXN-11167: demethylmenaquinol-10 + an oxidized electron carrier = 2-demethylmenaquinone-10 + a reduced two electron carrier
- ModelSEED rxn21453 (RXN-11167.c): Acceptor + DMKH2-10 = DMK-10 + Donor-H2
